Curated chemical-gene interactions, Comparative Toxicogenomics Database
Organism: Rattus norvegicus

The compound results in decreased activity of protein:
- Hmgcr (PMID 7749852)

Compound: 26-aminocholesterol (MeSH C058194)
